Clomipramine Pathway (SMP0000639, PW000615)

Organism: Homo sapiens
Category: Metabolite Pathway / Metabolic

Summary
Clomipramine is a dibenzazepine-derivative tricyclic antidepressant. Clomipramine may be used to treat obsessive-compulsive disorder (OCD) and disorders with an obsessive-compulsive component (e.g. depression, schizophrenia, Tourette's disorder). Clomipramine works by inhibiting seretonin reuptake, therefore increasing the seretonin levels. Administrated Clomipramine is quickly enters the blood stream and 98% becomes bound to plasma protein. Because of this and Clomipramine's lipophilic properties, Clomipramine has a large volume of distribution.

Reactions
1. Oxygen + Hydrogen + Clomipramine + NADPH => Water + 2-Hydroxyclomipramine + NADP; catalysed by Cytochrome P450 2D6 (CYP2D6); EC 1.14.14.1; in Endoplasmic Reticulum Membrane
2. 2-Hydroxyclomipramine => 2-hydroxydesmethyl clomipramine; in Cytosol
3. 2-hydroxydesmethyl clomipramine => 2-hydroxydesmethyl clomipramine glucuronide; in Cytosol
4. 2-Hydroxyclomipramine => 2-hydroxyclomipramine glucuronide; in Cytosol
5. NADH + Oxygen + Clomipramine => Water + Formaldehyde + NAD + Desmethylclomipramine; catalysed by Cytochrome P450 1A2 (CYP1A2), Cytochrome P450 3A4 (CYP3A4), Cytochrome P450 2C19 (CYP2C19); EC 1.14.14.1; in Endoplasmic Reticulum Membrane
6. NADH + Oxygen + Desmethylclomipramine => Water + Formaldehyde + NAD + didesmethylclomipramine; catalysed by Cytochrome P450 1A2 (CYP1A2); EC 1.14.14.1; in Endoplasmic Reticulum Membrane
7. Oxygen + NADPH + Desmethylclomipramine + Hydrogen Ion => Water + 2-hydroxydesmethyl clomipramine + NADP; catalysed by Cytochrome P450 2D6 (CYP2D6); EC 1.14.14.1; in Endoplasmic Reticulum Membrane

Proteins
Cytochrome P450 2D6 (CYP2D6, P10635); Cytochrome P450 1A2 (CYP1A2, P05177); Cytochrome P450 3A4 (CYP3A4, P08684); Cytochrome P450 2C19 (CYP2C19, P33261)

Metabolites
2-Hydroxyclomipramine; 2-hydroxyclomipramine glucuronide; 2-hydroxydesmethyl clomipramine; 2-hydroxydesmethyl clomipramine glucuronide; Clomipramine; Desmethylclomipramine; Formaldehyde; Hydrogen; Hydrogen Ion; NAD; NADH; NADP; NADPH; Oxygen; Water; didesmethylclomipramine

References
PMID 2178909, PMID 2044329, PMID 24350814, PMID 9783563, PMID 2910220, PMID 29745454, PMID 19553387, PMID 2574001, PMID 15768052, PMID 21289075, PMID 2575218, PMID 3755823, PMID 3462722, PMID 11950794, PMID 9732415, PMID 10022751, PMID 11181494, PMID 3460094, PMID 3267210